Reaction: diphosphate (MNXM11) + AMP (MNXM728294) + a cis-3-alkyl-4-alkyloxetan-2-one (MNXM743806) = ATP (MNXM3) + a (2R,3S)-2-alkyl-3-hydroxyalkanoate (MNXM743735)
Mass and charge balanced.
Compounds:
- diphosphate (MNXM11; chebi:33019), HO7P2, charge -3, SMILES [H]OP(=O)([O-])OP(=O)([O-])[O-]
- AMP (MNXM728294; chebi:456215), C10H12N5O7P, charge -2, SMILES NC1=NC=NC2=C1N=CN2[C@@H]1O[C@H](COP(=O)([O-])[O-])[C@@H](O)[C@H]1O
- a cis-3-alkyl-4-alkyloxetan-2-one (MNXM743806; metacycM:CPD-19854), C3H2O2*2, charge 0, SMILES [*][C@@H]1OC(=O)[C@@H]1[*]
- ATP (MNXM3; chebi:30616), C10H12N5O13P3, charge -4, SMILES NC1=NC=NC2=C1N=CN2[C@@H]1O[C@H](COP(=O)([O-])OP(=O)([O-])OP(=O)([O-])[O-])[C@@H](O)[C@H]1O
- a (2R,3S)-2-alkyl-3-hydroxyalkanoate (MNXM743735; metacycM:2-Alkyl-3-hydroxy-fatty-acids), C3H3O3*2, charge -1, SMILES [*][C@H](O)[C@@H]([*])C(=O)[O-]

The same reaction in each source database:
- MetaCyc: a (2R,3S)-2-alkyl-3-hydroxyalkanoate + ATP => a cis-3-alkyl-4-alkyloxetan-2-one + AMP + diphosphate

Names: olefin beta-lactone synthetase
EC numbers: 6.1.3.1 (olefin beta-lactone synthetase)
Source identifiers: MetaCyc RXN-18557
MetaNetX MNXR163993
